thyroid hormone biosynthesis (MetaCyc pathway; reactions matched in BKMS-react)

1. [thyroglobulin]-L-tyrosine + iodide + hydrogen peroxide + H+ = [thyroglobulin]-3-iodotyrosine + H2O
   enzyme: iodide peroxidase (EC 1.11.1.8) [Homo sapiens TPO; Mus musculus Tpo]
   note: natural substrates, protein
   ids: MetaCyc RXN-10468
2. [thyroglobulin]-3-iodotyrosine + iodide + hydrogen peroxide + H+ = [thyroglobulin]-3,5-diiodotyrosine + H2O
   enzyme: iodide peroxidase (EC 1.11.1.8) [Homo sapiens TPO; Mus musculus Tpo]
   note: natural substrates, protein
   ids: MetaCyc RXN-10469
3. [thyroglobulin]-3-iodotyrosine + [thyroglobulin]-3,5-diiodotyrosine + hydrogen peroxide = [thyroglobulin]-triiodothyronine + [thyroglobulin]-aminoacrylate + H2O
   enzyme: iodide peroxidase (EC 1.11.1.8) [Homo sapiens TPO; Mus musculus Tpo]
   note: natural substrates, protein
   ids: MetaCyc RXN-10470
4. [thyroglobulin]-3,5-diiodotyrosine + hydrogen peroxide = [thyroglobulin]-L-thyroxine + [thyroglobulin]-aminoacrylate + H2O
   enzyme: iodide peroxidase (EC 1.11.1.8) [Homo sapiens TPO; Mus musculus Tpo]
   note: natural substrates, protein
   ids: MetaCyc RXN-10471
5. [thyroglobulin]-triiodothyronine + H2O = 3,5,3'-triiodo-L-thyronine + [unspecified degradation products]
   enzyme: no enzyme assigned
   note: In this reaction |FRAME: Thyroglobulin-triiodothyronines| is proteolyzed by proteases including |FRAME: MONOMER-14810|, |FRAME: MONOMER-14811|, |FRAME: MONOMER-14812| and |FRAME: HS04183-MONOMER| leading to the release of |FRAME: LIOTHYRONINE|.  Unidentified proteolytic products are also produced |CITS: [12782676] [9329373] [1939080]|.; natural substrates, generic, protein
   ids: MetaCyc RXN-10474
6. [thyroglobulin]-L-thyroxine + H2O = L-thyroxine + [unspecified degradation products]
   enzyme: no enzyme assigned
   note: In this reaction |FRAME: Thyroglobulin-L-thyroxines| is proteolyzed by proteases including |FRAME: MONOMER-14810|, |FRAME: MONOMER-14811| and |FRAME: MONOMER-14812| leading to the release of |FRAME: L-THYROXINE|.  Unidentified proteolytic products are also produced |CITS: [12782676]|.; natural substrates, generic, protein
   ids: MetaCyc RXN-10477
Gene names in square brackets are Swiss-Prot proteins with that EC number.